Caption: Identification of the key genes through the CRISPR-dCas9 system. The results of inhibition of different genes. (A) The genes of glucose transport. (B) The genes of glycolytic pathway. (C) The genes of pentose phosphate pathway. (D) The genes of TCA cycle. (E) The genes of pyruvate catabolism. (F) The genes of acetate acylation. (G) The genes of acetyl-CoA utilization. (H) The genes of l-aspartic acid degradation and metabolism. (I) The overall schematic diagram. Error bars are standard deviation of triplicate experiments. Statistical significance was determined with 95% confidence (ns > 0.05, *p < 0.05, **p < 0.005, ***p < 0.0005, ****p < 0.0001).
Paper: Identification of key genes through the constructed CRISPR-dcas9 to facilitate the efficient production of O-acetylhomoserine in Corynebacterium glutamicum . Ning Li, et al. Front Bioeng Biotechnol. 2022;10:978686. PMC9515461, F4
Pathway figure: Identification of key genes through the constructed CRISPR-dcas9 to facilitate the efficient production of O-acetylhomoserine in Corynebacterium glutamicum
